Pathway figure: Escin Sodium Improves the Prognosis of Acute Pancreatitis via Promoting Cell Apoptosis by Suppression of the ERK/STAT3 Signaling Pathway
Paper: Escin Sodium Improves the Prognosis of Acute Pancreatitis via Promoting Cell Apoptosis by Suppression of the ERK/STAT3 Signaling Pathway. Qian Zhang, et al. Oxid Med Cell Longev. 2021;2021:9921839. PMC8378969, F15

Caption: A brief diagram of the effects of ES on pancreatic acinar cells.
